Model of SHH induced increase of HELLS
Upregulation of the chromatin remodeler HELLS is mediated by YAP1 in Sonic Hedgehog Medulloblastoma. M. Hope Robinson, et al. Sci Rep. 2019;9:13611. PMC6754407, Figure 7

Model of SHH induced increase of HELLS. Activation of the SHH pathway leads to upregulation and activation of YAP1, a transcriptional co-activator that functions in partnership with TEAD family transcription factors. We propose that HELLS is a YAP1/TEAD transcriptional target. HELLS is upregulated in SHH-N stimulated CGNPs and in murine and human SHH medulloblastoma. This upregulation can be modulated by inhibition of the interaction between YAP1 and TEAD family transcription factors using the drug verteporfin or by knockdown of YAP1. Chromatin immunoprecipitation indicates YAP1/TEAD binds to DNA upstream of Hells suggesting that regulation of Hells transcription through YAP1 may be direct.

Candidate Homo sapiens genes, from OCR of the figure and alias matching: SHH, YAP1, HELLS
